Receptor: AT3G59740
Organism: Arabidopsis thaliana

Ligands in cell-cell communication lists:
- PAP3 (Purple acid phosphatase 3): listed by PlantPhoneDB; from IntAct